Reactions and enzymes of one metabolic pathway
1. O-acetyl-L-serine + pyrazole = 3-(pyrazol-1-yl)-L-alanine + acetate
   enzyme: beta-pyrazolylalanine synthase (EC 2.5.1.51); L-mimosine synthase (EC 2.5.1.52)
   note: natural substrates
   ids: KEGG R03134; MetaCyc 2.5.1.51-RXN; BRENDA BR47542
2. 2-pyrazoline + oxidized electron carrier = reduced two electron carrier + pyrazole
   enzyme: no enzyme assigned
   note: natural substrates, generic
   ids: MetaCyc RXN-7441
3. pyrazolidine + oxidized electron carrier = reduced two electron carrier + 2-pyrazoline
   enzyme: no enzyme assigned
   note: natural substrates, generic
   ids: MetaCyc RXN-7442
4. propane-1,3-diamine + oxidized electron carrier = pyrazolidine + reduced two electron carrier + H+
   enzyme: no enzyme assigned
   note: natural substrates, generic
   ids: MetaCyc RXN-7443
Gene names in square brackets are Swiss-Prot proteins with that EC number.

Pathway: beta-pyrazole-1-ylalanine biosynthesis (MetaCyc pathway; reactions matched in BKMS-react)